Pathway figure: Global gene expression profile under low-temperature conditions in the brain of the grass carp (Ctenopharyngodon idellus)
Paper: Global gene expression profile under low-temperature conditions in the brain of the grass carp (Ctenopharyngodon idellus). Mijuan Shi, et al. PLoS One. 2020;15(9):e0239730. PMC7518592, Fig 5
Possible Homo sapiens genes, matched automatically to the figure's text: MVD, MVK, HMGCR, HMGCS1, FDFT1, SQLE, ACAT2, LSS, NSDHL, EBP, DHCR7

Caption: . Schematic diagram of the cholesterol synthesis pathway.
